Abtb2 (MGI:MGI:2139365)
Organism: Mus musculus
Type: Gene Ontology causal activity model

Annotated activities:
- Abtb2 acts causally upstream of or within cellular response to toxic substance [mutant phenotype: PMID 24076025]